Candidate Homo sapiens genes, from OCR of the figure and alias matching: BMAL1, AHR, TG
Candidate Mus musculus genes, from OCR of the figure and alias matching: Bmal1, Ahr, fa, Tg

Caption: Pathological role of AhR/CYP1A1 in the liver: AhR activation effects on the liver and subsequent impact on the development of T2DM. Activation of AhR in the liver initiates model crosstalk between AhR, PPAR-α signaling, circadian clock dysfunction, and several key regulatory pathways. AhR activation results in a decrease in PPAR-α levels, which further impacts β-oxidation. This is accompanied by decreased expression levels of PEPCK and G6Pase, known for regulating hyperglycemia and insulin resistance. Moreover, since PPAR-α also exhibits circadian variation, it influences CLOCK and BMAL1 levels, altering glucose tolerance and disrupting the regulation of specific metabolism genes. AhR has also been shown to control the expression of the TSP-1 protein, an antiangiogenic and proatherogenic protein involved in development of several vascular diabetic complications. Since many molecular pathways are regulated by AhR activation in the liver, these effects may implicate a subsequent impact on the development of T2DM. Created by bioRender.com
Paper: Insight into the physiological and pathological roles of the aryl hydrocarbon receptor pathway in glucose homeostasis, insulin resistance, and diabetes development. Tahseen S. Sayed, et al. Cell Mol Biol Lett. 2022;27:103. PMC9682773, F3
Pathway figure: Insight into the physiological and pathological roles of the aryl hydrocarbon receptor pathway in glucose homeostasis, insulin resistance, and diabetes development
